A KEGG ortholog group

[Functional classification]
KEGG Orthology (KO) > Not Included in Pathway or Brite > Unclassified: metabolism > Enzymes with EC numbers
Enzymes > 2. Transferases > 2.5  Transferring alkyl or aryl groups, other than methyl groups > 2.5.1  Transferring alkyl or aryl groups, other than methyl groups (only sub-subclass identified to date) > 2.5.1.79  this ortholog

Name of this ortholog: thermospermine synthase
KEGG ortholog K18787
Symbol: ACL5
EC: 2.5.1.79

[Genes in model organisms]
Arabidopsis thaliana (thale cress): ACL5
Oryza sativa japonica (Japanese rice): 4328835

[Cross-references]
GO: 0010487

[References]
Knott JM et al. Putative spermine synthases from Thalassiosira pseudonana and Arabidopsis thaliana synthesize thermospermine rather than spermine. FEBS Lett 581:3081-6 (2007) doi:10.1016/j.febslet.2007.05.074
